Ortholog: zinc finger CCHC domain-containing protein 8
KEGG ortholog K13128
Symbol: ZCCHC8

## Diseases
  Pulmonary fibrosis and/or bone marrow failure, telomere-related (H02569)

## Functional classification
  KEGG Orthology (KO) > Brite Hierarchies > Protein families: genetic information processing > Spliceosome
  Spliceosome > Complex C > Other components > Complex C specific factors

## Genes in model organisms
  Homo sapiens (human): ZCCHC8
  Mus musculus (house mouse): Zcchc8
  Drosophila melanogaster (fruit fly): CG4622
  Caenorhabditis elegans (nematode): ZK632.11
  Arabidopsis thaliana (thale cress): AT1G67210, AT5G38600
  Rattus norvegicus (rat): Zcchc8
  Danio rerio (zebrafish): zcchc8
  Oryza sativa japonica (Japanese rice): 4341097

## References
  Gustafson MP et al. Zcchc8 is a glycogen synthase kinase-3 substrate that interacts with RNA-binding proteins. Biochem Biophys Res Commun 338:1359-67 (2005) doi:10.1016/j.bbrc.2005.10.090
